Automatic matches of the figure's words to Homo sapiens gene names (unchecked): NLRP3, NOD1, PSMA7, NOD2, TNFAIP3, TRIM27, ERBIN, XIAP, TAB2, TAB3, CAD, CARD8

Caption: Nucleotide‐binding oligomerization domain (NOD)‐like receptor (NLR) pro‐inflammatory signalling pathway. The biochemical pathways shown in this figure pertain to NOD1 and NOD2 receptors that have been activated by γ‐d‐glutamyl‐mesodiaminopimelic acid or muramyl dipeptide.
Paper: Understanding the regulation of pattern recognition receptors in inflammatory diseases – a ‘Nod’ in the right direction. Claire L. Feerick, et al. Immunology. 2017 Mar;150(3):237-247. PMC5290251, F1
Pathway figure: Nucleotide‐binding oligomerization domain (NOD)‐like receptor (NLR) pro‐inflammatory signalling pathway
